TTF1 (Homo sapiens): relations recorded in Comparative Toxicogenomics Database
Pathway Commons computed the links between genes from records about chemicals. Many just mean that two genes share a chemical or a treatment in the cited papers.

TTF1 has its expression controlled by BMP4 [PMID 35267148]; FGF10 [PMID 35267148]; FGF7 [PMID 35267148]; NOG [PMID 27188386].
TTF1 has its state changed by ADIPOQ [PMID 19081562, 19698761]; AKR1C3 [PMID 19010312, 19698761, 20036328]; BMP15 [PMID 19698761, 22366471]; BMP2 [PMID 19698761, 23313114]; CGA [PMID 19501113, 19698761, 20378682, 22451503]; CGB3 [PMID 8263139, 18191855, 19368227, 19698761, 20130263, 22429990 and 2 more]; CGB5 [PMID 8263139, 18191855, 19368227, 19698761, 20130263, 22429990 and 2 more]; CGB8 [PMID 8263139, 18191855, 19368227, 19698761, 20130263, 22429990 and 2 more]; COMT [PMID 15288375, 19698761]; CYP19A1 [PMID 9435150, 16024248, 16030167, 16054388, 16569475, 19698761 and 4 more]; CYP1A1 [PMID 19698761, 31374317]; CYP2C19 [PMID 9714305, 19698761]; ESR1 [PMID 16061840, 19698761]; ESRRA [PMID 19698761, 20351196]; FGF8 [PMID 19698761]; FGF9 [PMID 19698761, 22798350]; FSHB [PMID 8263139, 17028438, 18535249, 19081562, 19501113, 19698761 and 12 more]; GDF9 [PMID 19698761, 22366471]; HSD17B1 [PMID 16054388, 18855374, 19698761]; HSD17B12 [PMID 16166196, 17280614, 17641292, 19698761]; HSD17B2 [PMID 16054388, 19698761]; HSD17B4 [PMID 16054388, 19698761]; HSD17B7 [PMID 16054388, 19698761]; IGF1 [PMID 17656051, 19081562, 19698761, 21239528, 21315524, 22798350 and 2 more]; IGF2 [PMID 19698761, 24055520].
TTF1 has its state changed by LHB [PMID 8263139, 19394185, 19698761, 23433069]; NAMPT [PMID 19698761, 23315983]; PRL [PMID 2943108, 12650681, 19698761]; SULT1E1 [PMID 19698761]; TGFB1 [PMID 18635743, 19698761]; TNF [PMID 16030167, 19698761].
TTF1 is affected by 17beta-estradiol [PMID 19698761]; CHIR 99021 [PMID 35267148]; Copper [PMID 24690739]; FR900359 [PMID 37730182]; Lactic Acid [PMID 30851411]; Resveratrol [PMID 23557933]; Vitamin E [PMID 19244175]; aflatoxin B1 [PMID 30157460]; all-trans-retinoic acid [PMID 21924320, 35267148]; aristolochic acid A [PMID 33212167]; benzo[a]pyrene [PMID 15034205, 17879257, 27901495, 30157460]; cobalt dichloride [PMID 19376846]; copper(II) oxide [PMID 22077320]; copper(II) sulfate [PMID 19549813]; coumarin [PMID 35688186]; cyclosporin A [PMID 25562108]; disulfiram [PMID 24690739]; dorsomorphin [PMID 27188386]; methyl methanesulfonate [PMID 23649840]; perfluorooctanoic acid [PMID 34246126]; phenylmercury acetate [PMID 26272509, 27188386]; ribonucleotide; valproic acid [PMID 25979313, 29154799].
TTF1 is in a complex with CREBBP; ESR1.